Type: synthetic organic

Targets:
- CDC like kinase 2 [CLK2] (inhibitor, inhibition; pIC50 8.2; human; PMID 28888902)
- dual specificity tyrosine phosphorylation regulated kinase 1A [DYRK1A] (inhibitor, inhibition; pIC50 7.6; human; PMID 28888902)

Ligand: lorecivivint